The Transmembrane Protein 237 (TMEM237) Family (TC 8.A.121)
===========================================================

Transporter Classification Database family. Class 8: Accessory Factors Involved in Transport; subclass 8.A: Auxiliary transport proteins. 5 transport systems.

8.A.121.1.1  TMEM237 (ALS2CR4) has 408 aas with 4 C-terminal TMSs. It interacts with the human riboflavin transporter, (h)RFVT-3 (TC#2.A.125.1.2). TMEM237 co-localizes with hRFVT-3 and expressing it caused induces RF uptake, while its knockdown leads to a reduction in uptake. Transfecting TMEM237 into HuTu-80 cells also led to a marked enhancement in hRFVT-3 protein stability, and the level of expression of TMEM237 was reduced following treatment with TNF-alpha (a pro- inflammatory cytokine that inhibits intestinal RF uptake), while its expression was significantly upregulated following treatment with butyrate (an inducer of intestinal RF uptake). Thus, TMEM237 is an interactor with intestinal hRFVT-3, and this interaction affects its stability and activity (Sabui et al. 2019).
  Example: TMEM237 of Homo sapiens
  Protein: TMEM237 (Q96Q45) - Transmembrane protein 237 - Homo sapiens (Human) - 4 TMS - Membrane / Multi-pass membrane protein

8.A.121.1.2  TMEM237 of 341 aas and 4 C-terminal TMSs.
  Example: TMEM237 of Bemisia tabaci (Sweetpotato whitefly) (Aleurodes tabaci)
  Protein: XP_018900147.1 - PREDICTED: transmembrane protein 237 - Bemisia tabaci - 3 TMS

8.A.121.1.3  TMEM237 homologue of 523 aas ad 4 C-terminal TMSs.
  Example: TMEM237 of Spodoptera litura
  Protein: XP_022829708.1 - uncharacterized protein LOC111358688 isoform X2 - Spodoptera litura - 4 TMS

8.A.121.1.4  Rhotekin-2of 747 aas and 5 TMSs, 1 N-terminal and 4 C-terminal as well as several potential TMSs in the middle of the protein.
  Example: Rhotekin-2 of Trichinella spiralis
  Protein: KRY37225.1 - Rhotekin-2 - Trichinella spiralis - 4 TMS

8.A.121.1.5  TMEM237 of 399 aas and 4 C-terminal TMSs.
  Example: TMEM237 of Caenorhabditis elegans
  Protein: jbts-14 (Q20687) - Transmembrane protein 237 homolog - Caenorhabditis elegans - 4 TMS - Membrane / Multi-pass membrane protein